Candidate Homo sapiens genes, from OCR of the figure and alias matching: GBA1, GBA1LP, GBA3, LGALS4, GAL, GALP, LGALS1, CXCL9

Caption: (A) Switch-and-rheostat regulation in the GAL pathway is achieved through a hierarchical design. In response to glucose, the rheostat works through Mig1p transcriptional regulation of GAL4, where the activity of Gal4p is then regulated in response to the galactose:glucose ratio. (B) Molecular mechanism of the independent control of Gal4p abundance and activity. Internal galactose concentrations (which depend on the external ratio of glucose:galactose) controls the activity of Gal3p (x-axis). Gal80p sequesters Gal4p; active Gal3p sequesters Gal80p. Thus, when the active Gal3p concentration exceeds the total Gal80p concentration, Gal4p will convert sharply in the galactose:glucose ratio space from inactive (gray circles) to active (orange circles). However, the total amount of active Gal4p controls the amount of transcriptional output from the GAL1 promoter (green shading). Glucose controls Mig1p activity, thereby setting the total level of Gal4p (y-axis). Thus, glucose controls the level of Gal1p by controlling the total level of Gal4p and thereby the amount of active Gal4p.
Paper: Decoupling transcription factor expression and activity enables dimmer switch gene regulation. C. Ricci-Tam, et al. Science. ;372(6539):292-295. PMC8173539, F3
Pathway figure: Mechanistic model: switch-and-rheostat works through decoupled regulation of Gal4p activity and abundance
